MNXR143687: UDP-glucose:N-demethylansamitocin-P-3 beta-D-glucosyltransferase

Reaction: Ansamitocinoside P-3 + UDP + H(+) = UDP-alpha-D-glucose + N-Demethylansamitocin P-3
Mass and charge balanced.
EC numbers: 2.4.1.-

The same reaction in each source database:
- KEGG R09857 (UDP-glucose:N-demethylansamitocin-P-3 beta-D-glucosyltransferase): UDP-glucose + N-Demethylansamitocin P-3 <=> UDP + Ansamitocinoside P-3
- ModelSEED rxn16698 (UDP-glucose:N-demethylansamitocin-P-3 beta-D-glucosyltransferase; R09857): UDP-glucose + N-Demethylansamitocin P-3 = UDP + Ansamitocinoside P-3
